Data on one enzyme class from the literature (BRENDA) (part 1 of 2)
Reaction: Endonucleolytic cleavage of ssDNA at apurinic/apyrimidinic sites to 5'-phosphooligonucleotide end-products

Sadowski, P.D.; Hurwitz, J. Enzymatic breakage of deoxyribonucleic acid. II. Purification and properties of endonuclease IV from T4 phage-infected Escherichia coli (1969), J. Biol. Chem., 244, 6192-6198.
Organisms: Escherichia coli, Escherichia coli B / ATCC 11303
Natural substrates and products: single-stranded DNA + H2O => 5'-phosphooligonucleotides (breakdown of host cell DNA occuring after T4 phage infection) [Escherichia coli, Escherichia coli B / ATCC 11303]
Substrates and products: single-stranded DNA + H2O => 5'-phosphooligonucleotides (preference for single-stranded DNA; product: about 150 nucleotides long) [Escherichia coli, Escherichia coli B / ATCC 11303]; single-stranded DNA + H2O => 5'-phosphooligonucleotides (denatured lambda-DNA, breaks exlusively adjacent to cytosine residues; product: about 150 nucleotides long) [Escherichia coli, Escherichia coli B / ATCC 11303]; single-stranded DNA + H2O => 5'-phosphooligonucleotides (no activity on denatured T4 DNA; product: about 150 nucleotides long) [Escherichia coli, Escherichia coli B / ATCC 11303]
Metals and ions: CaCl2 (8% of the activity found compared to optimal Mg2+ concentration) [Escherichia coli]; CoCl2 (can substitute for MgCl2, optimal concentration: 0.01 M, activity 27% higher than at optimal MgCl2 concentration) [Escherichia coli]; MgCl2 (absolute requirement, no activity in absence, optimal concentration: 0.01 M) [Escherichia coli]; Mn2+ (0.01 M can replace Mg2+) [Escherichia coli]
Activators (+): 2-mercaptoethanol (slight activation) [Escherichia coli]
Inhibitors (-): (NH4)2SO4 (0.05 M) [Escherichia coli]; KCl (0.05 M) [Escherichia coli]; NaCl (0.05 M) [Escherichia coli]; NH4Cl (0.05 M) [Escherichia coli]; p-hydroxymercuribenzoate [Escherichia coli]; potassium phosphate buffer (pH 8.3) [Escherichia coli]
pH optimum: 8.4-9.2 [Escherichia coli]
Temperature optimum: 38 °C (assay at) [Escherichia coli]
Purification: phage T4 infected [Escherichia coli]

Friedberg, E.C.; Hadi, S.M.; Goldthwait, D.A. Endonuclease II of Escherichia coli. II. Enzyme properties and studies on the degradation of alkylated and native deoxyribonucleic acid (1969), J. Biol. Chem., 244, 5879-5889.
Organisms: Escherichia coli
Reaction and mechanism: Endonucleolytic cleavage of ssDNA at apurinic/apyrimidinic sites to 5'-phosphooligonucleotide end-products (reaction mechanism)
Natural substrates and products: double-stranded alkylated DNA + H2O => 5'-phosphooligonucleotides (endonucleolytic cleavage of DNA into 5'-phosphooligonucleotides); double-stranded nativeDNA + H2O => 5'-phosphooligonucleotides (endonucleolytic cleavage of DNA into 5'-phosphooligonucleotides)
Substrates and products: double-stranded alkylated DNA + H2O => 5'-phosphooligonucleotides (endonucleolytic cleavage of DNA into 5'-phosphooligonucleotides, hydrolysis of a phosphodiester bond near an alkylated base in native DNA without single breaks in the region, the enzyme makes predominantly single-strand break, and a few double-strand breaks, the ratio is 3.7:1); double-stranded native DNA + H2O => 5'-phosphooligonucleotides (endonucleolytic cleavage of DNA into 5'-phosphooligonucleotides, the enzyme makes predominantly single-strand break, and a few double-strand breaks, the ratio is 3.7:1); DNA substrate specificity, overview
Metals and ions: Mg2+ (stimulates); Mn2+ (stimulates); the enzyme shows no absolute requirement for divalent cations, no effect by Ca2+
Activators (+): bovine serum albumin (130% activity at 1% at pH 8.0 and 37°C); the enzyme is induced by phage T4, no activation by S-adenosyl-L-methionine, ATP, or both
Inhibitors (-): 4-Chloromercuriphenylsulfonate; 8-hydroxyquinoline (inhibits cleavage of alkylated dsDNA); Co2+; diethyldithiocarbamic acid; EDTA (inhibits cleavage of non-alkylated dsDNA, 70% inhibition at 0.1 mM); KCl (24% inhibition at 0.1 M, 42% at 0.2 M, and 64% at 0.3 M); enzyme inhibition by chelating and sulfhydryl agents, but not by tRNA and caffeine, DTT or 2-mercaptoethanol protect against inhibition by sulfhydryl reagents; Zn2+
KM: kinetics
Specific activity: relative activity in several Escherichia coli wild-type and mutant strains, overview
Variants: analysis of enzyme activity in naturally occurring mutants of Escherichia coli compared to wild-type strain enzymes, overview
Molecular weight: sucrose density gradient sedimentation equilibrium analysis
pH optimum: 8-9
Temperature optimum: 37 °C (assay at)
Thermal stability: 37 °C (loss of 41% activity after 30 min, loss of 92% activity after 2 h, with addition 50% glycerol only 6% activity is lost within 2 h); 45 °C (10 min, fraction IV, loss of 10% activity); 60 °C (10 min, fraction IV, complete inactivation)
Stability: glycerol and bovine serum albumin stabilize
Storage: -20°C, purified enzyme, 40 mM potassium phosphate, pH 6.5, or 50 mM Tris-HCl, pH 8.0, with 0.1 mM DTT or 2-mercaptoethanol, moderately stable

Carlson, K.; Lagerback, P.; Nystrom, A.C. Bacteriophage T4 endonuclease II: concerted single-strand nicks yield double-strand cleavage (2004), Mol. Microbiol., 52, 1403-1411.
Organisms: Tequatrovirus T4
Reaction and mechanism: Endonucleolytic cleavage of ssDNA at apurinic/apyrimidinic sites to 5'-phosphooligonucleotide end-products (reaction mechanism modelling)
Natural substrates and products: double-stranded alkylated DNA + H2O => 5'-phosphooligonucleotides (in vivo the enzyme produces mostly double-stranded fragments with a few internal nicks)
Substrates and products: double-stranded alkylated DNA + H2O => 5'-phosphooligonucleotides (the enzyme cleaves sites of DNA with conserved sequence elements to both the left and the right of the cleaved bonds comprising 16 basepairs with some variability tolerated, nicking of a single and both strands, the latter in two nicking events, substrate specificity, overview, in vitro the enzyme produces mostly single-stranded nicks)
Metals and ions: Mg2+ (absolutely required for nicking activity)
pH optimum: 8 (assay at)
Temperature optimum: 30 °C (assay at)

Souza, L.L.; Eduardo, I.R.; Padula, M.; Leitao, A.C. Endonuclease IV and exonuclease III are involved in the repair and mutagenesis of DNA lesions induced by UVB in Escherichia coli (2006), Mutagenesis, 21, 125-130.
Organisms: Escherichia coli
Natural substrates and products: role for Endo IV to counteract DNA damage induced by the oxidative counterpart of UVB in Escherichia coli

Hirano, N.; Ohshima, H.; Takahashi, H. Biochemical analysis of the substrate specificity and sequence preference of endonuclease IV from bacteriophage T4, a dC-specific endonuclease implicated in restriction of dC-substituted T4 DNA synthesis (2006), Nucleic Acids Res., 34, 4743-4751.
Organisms: Tequatrovirus T4
Natural substrates and products: endonuclease IV encoded by denB of bacteriophage T4 is implicated in restriction of deoxycytidine (dC)-containing DNA in the host Escherichia coli
Substrates and products: single-stranded DNA + H2O -> 5'-phosphooligonucleotides (Endo IV catalyzes specific endonucleolytic cleavage of the 5' phosphodiester bond of dC in ssDNA with an efficiency dependent on the surrounding nucleotide sequence. The enzyme preferentially targets 5'-dTdCdA-3' but tolerates various combinations of individual nucleotides flanking this trinucleotide sequence. Endo IV preferentially recognizes short nucleotide sequences containing 5'-TdCdA-3', which likely accounts for the limited digestion of ssDNA by the enzyme and may be responsible in part for the indispensability of a deficiency in denB for stable synthesis of dC-substituted T4 genomic DNA)
KM: effects of dC-flanking sequences of the substrate on kinetic parameters of Endo IV
kcat: effects of dC-flanking sequences of the substrate on kinetic parameters of Endo IV

Ohshima, H.; Hirano, N.; Takahashi, H. A hexanucleotide sequence (dC1-dC6 tract) restricts the dC-specific cleavage of single-stranded DNA by endonuclease IV of bacteriophage T4 (2007), Nucleic Acids Res., 35, 6681-6689.
Organisms: Tequatrovirus T4
Substrates and products: single-stranded DNA + H2O -> 5'-phosphooligonucleotides (the enzyme cleaves single-stranded (ss) DNA in a dC-specific manner. Endo IV cleaves ssDNAs exclusively at the 5-proximal dC where a sequence comprises dC residues both at the 5 proximal and 3 proximal positions (a dCs tract-dependent cleavage). The dCs tract-dependent cleavage is efficient and occurs when a dCs tract has at least 6 bases. Some dCs tracts larger than 6 bases behave as that of 6 bases (an extended dCs tract), while some others do not. One decameric dCs tract is shown to be cleavable in a dCs tract-dependent manner, but that with 13 dCs is not. The dCs tract-dependent cleavage is enhanced by the presence of a third dC residue at least for a 6 or 7 dCs tract. In contrast to the dCs tract-dependent cleavage, a dCs tract-independent one is generally inefficient and if two modes are possible for a substrate DNA, a dCs tract-dependent mode prevails)
KM: Km-values of Endo IV with with oligonucleotide substrates containing a target sequence and with various dC1-dC6 tracts and the effects of third dC residue in the tract
Purification: GST-Endo IV fusion protein

Hirano, N.; Ohshima, H.; Sakashita, H.; Takahashi, H. The Ser176 of T4 endonuclease IV is crucial for the restricted and polarized dC-specific cleavage of single-stranded DNA implicated in restriction of dC-containing DNA in host Escherichia coli (2007), Nucleic Acids Res., 35, 6692-6700.
Organisms: Tequatrovirus T4
Natural substrates and products: single-stranded DNA + H2O -> 5'-phosphooligonucleotides (the Ser176 of T4 endonuclease IV is crucial for the restricted and polarized dC-specific cleavage of single-stranded DNA implicated in restriction of dC-containing DNA in host Escherichia coli)
Substrates and products: single-stranded DNA + H2O -> 5'-phosphooligonucleotides (endonuclease IV cleaves single-stranded (ss) DNA in a dC-specific manner. The Ser176 of T4 endonuclease IV is crucial for the restricted and polarized dC-specific cleavage of single-stranded DNA implicated in restriction of dC-containing DNA in host Escherichia coli)
KM: Km-values of the wild-type and S176N mutant forms of Endo IV are determined with series of 25-base oligonucleotides
Variants: S176N (mutant enzyme retains cleavage activity (17.5% of that of wild-type Endo IV), but loses the polarized and restricted cleavage of a dCs tract. Escherichia coli cells expressing the intact Endo IV mutant enzyme are viable and, in contrast to wild-type Endo IV, the mutant enzyme does not show detrimental effect on the host cells); W88R (mutant enzyme shows no enzymatic activity (less than 0.4% of that of wild-type Endo IV). Escherichia coli cells expressing the intact Endo IV mutant enzyme are viable and, in contrast to wild-type Endo IV, these mutant enzymes do not show detrimental effect on the host cells)
Cloning: expression of GST-Endo IV fusion protein in Escherichia coli: wild-type and mutants W88R and S176N
Purification: GST-Endo IV fusion proteins: wild-type and mutants W88R and S176N

Ivanov, I.; Tainer, J.A.; McCammon, J.A. Unraveling the three-metal-ion catalytic mechanism of the DNA repair enzyme endonuclease IV (2007), Proc. Natl. Acad. Sci. USA, 104, 1465-1470.
Organisms: Escherichia coli
Substrates and products: reaction proceeds through a synchronous bimolecular (ANDN) mechanism with reaction free energy and barrier of -3.5 and 20.6 kcal/mol.In the course of the reaction the trinuclear active site of endonuclease IV undergoes dramatic local conformational changes: shifts in the mode of coordination of both substrate and first-shell ligands

Back, J.H.; Chung, J.H.; Park, J.H.; Han, Y.S. A versatile endonuclease IV from Thermus thermophilus has uracil-excising and 3-5 exonuclease activity (2006), Biochem. Biophys. Res. Commun., 346, 889-895.
Organisms: Thermus thermophilus
Metals and ions: Mg2+; Mn2+
Inhibitors (-): EDTA (in the presence of 10 mM EDTA enzymatic activity is completely eliminated)
Molecular weight: 29000 Da (determined by SDS-PAGE)
pH optimum: 7.5 (assay on the uracil-processing activity and 3'-5' exonuclease activity); 7.5 (DNA cleavage assay)
Storage: -20°C, Tris-buffer, pH 6.8, 50 mM NaCl, 0.5 mM DTT, 50% glycerol
Cloning: into the pMal-c2x vector for expression in Escherichia coli TB1 cells
Purification: using a amylose resin affinity column, the fusion protein is cleaved with thrombin to remove the MBP tag, the cleavage mixture is applied to a Q anion-exchange column

Hughes, R.C.; Tomanicek, S.J.; Ng, J.D.; Coates, L. Purification, crystallization and preliminary crystallographic analysis of a thermostable endonuclease IV from Thermotoga maritima (2009), Acta Crystallogr. Sect. F, 65, 1317-1319.
Organisms: Thermotoga maritima, Thermotoga maritima MSB8 / DSM 3109 / ATCC 43589
Molecular weight: 32400 Da (SDS-PAGE) [Thermotoga maritima]
Crystal structure: using the sitting-drop vapor-diffusion method [Thermotoga maritima]
Cloning: expressed in Escherichia coli [Thermotoga maritima]

Motta, E.S.; Souza-Santos, P.T.; Cassiano, T.R.; Dantas, F.J.; Caldeira-de-Araujo, A.; De Mattos, J.C. Endonuclease IV is the main base excision repair enzyme involved in DNA damage induced by UVA radiation and stannous chloride (2010), J. Biomed. Biotechnol., 2010, 376218.
Organisms: Escherichia coli, Escherichia coli AB1157
Function: malfunction (phenotype with reduced DNA repair activity of enzyme-deficient mutant strain BW527, overview) [Escherichia coli]; physiological function (endonuclease IV recognizes and cleaves DNA on the 5' side of various oxidatively damaged bases via nucleotide incision repair (NIR)) [Escherichia coli]; physiological function (endonuclease IV is the main base excision repair enzyme involved in DNA damage induced by UVA radiation and stannous chloride) [Escherichia coli]

Andersson, C.E.; Lagerbaeck, P.; Carlson, K. Structure of bacteriophage T4 endonuclease II mutant E118A, a tetrameric GIY-YIG enzyme (2010), J. Mol. Biol., 397, 1003-1016.
Organisms: Tequatrovirus T4
Natural substrates and products: EndoII primarily catalyzes single-stranded nicking of DNA, 5 to 10fold less frequently double-stranded breaks are produced
Function: a protruding loop containing a nuclease-associated modular domain 3 element is likely to be involved in substrate binding, as well as residues forming a separate nucleic acid binding surface adjacent to the active site. EndoII may bind its substrate inefficiently across the two sites in the dimer, offering a plausible explanation for the catalytic preponderance of single-strand nicks
Variants: E118A (site-directed mutagenesis)
Subunits: EndoII forms a striking X-shaped tetrameric structure composed as a dimer of dimers, with a protruding hairpin domain not present in UvrC or I-TevI providing most of the dimerization and tetramerization interfaces. Monomer structure and topology, quarternary structure, overview; tetramer (4 * 16000)
Molecular weight: 16000 Da (4 * 16000)
Crystal structure: mutant E118A of EndoII is crystallized in space group P21 with four monomers in the asymmetric unit, with a bound phosphate ion in one of the four active sites of EndoII likely mimicing the scissile phosphate in a true substrate complex. Crystallization of the selenomethionine-substituted E118A mutant, X-ray diffraction structure determination and analysis at 1.9-2.3 A resolution, molecular replacement

Golan, G.; Ishchenko, A.; Khassenov, B.; Shoham, G.; Saparbaev, M. Coupling of the nucleotide incision and 3'-5' exonuclease activities in Escherichia coli endonuclease IV: Structural and genetic evidences (2010), Mutat. Res., 685, 70-79.
Organisms: Escherichia coli, Escherichia coli AB1157
Natural substrates and products: Nfo-catalyzed nucleotide incision repair and exonuclease activities can generate a single-strand gap at the 5' side of 5,6-dihydrouracil residue [Escherichia coli, Escherichia coli AB1157]
Substrates and products: 21-mer C-Grec + H2O -> ? [Escherichia coli, Escherichia coli AB1157]
Metals and ions: Zn2+ (dependent on) [Escherichia coli]
KM: 0.000025 mM for 21-mer C-Grec (wild-type enzyme, pH 7.6, 37°C) [Escherichia coli]; 0.0000272 mM for 21-mer C-Grec (mutant H69A, pH 7.6, 37°C, in presence of Zn2+) [Escherichia coli]; 0.000028 mM for 21-mer C-Grec (mutant G149D, pH 7.6, 37°C) [Escherichia coli]
kcat: 0.0003 s-1 for 21-mer C Grec (mutant H69A, pH 7.6, 37°C, in presence of Zn2+) [Escherichia coli]; 0.0088 s-1 for 21-mer C Grec (mutant G149D, pH 7.6, 37°C) [Escherichia coli]; 0.28 s-1 for 21-mer C Grec (wild-type enzyme, pH 7.6, 37°C) [Escherichia coli]
kcat/KM: 0.012 mM-1 s-1 for 21-mer C Grec (mutant H69A, pH 7.6, 37°C, in presence of Zn2+) [Escherichia coli]; 0.317 mM-1 s-1 for 21-mer C Grec (mutant G149D, pH 7.6, 37°C) [Escherichia coli]; 8 mM-1 s-1 for 21-mer C Grec (wild-type enzyme, pH 7.6, 37°C) [Escherichia coli]
Function: Nfo catalyzed nucleotide incision and 3'-5' exonuclease activities are genetically coupled. modeling of nucleotide incision coupled to 3'-5' exonuclease activity preventing formation of lethal double-strand breaks when repairing bi-stranded clustered DNA damage, overview [Escherichia coli]; physiological function (in the nucleotide incision repair pathway, an apurinic/apyrimidinic endonuclease incises duplex DNA 5' next to oxidatively damaged nucleotide. The multifunctional Escherichia coli endonuclease IV is involved in both base excision repair and nucleotide incision repair pathways, overview) [Escherichia coli]
Variants: G149D (site-directed mutagenesis, the mutant is deficient in both nucleotide incision repair and exonuclease activities) [Escherichia coli]; H69A (site-directed mutagenesis, the mutant is deficient in both nucleotide incision repair and exonuclease activities. The crystal structure of Nfo-H69A mutant reveals the loss of one of the active site zinc atoms and rearrangements of the catalytic site, but no gross changes in the overall enzyme conformation) [Escherichia coli]
pH optimum: 7.6 (assay at) [Escherichia coli]
Temperature optimum: 37 °C (assay at) [Escherichia coli]
Crystal structure: wild-type enzyme and mutant H69A, hanging-drop vapor diffusion method, mxing of 0.0015 ml of protein solution containing 10 mg/ml protein with 0.002 ml of reservoir solution containing 35% PEG 400 and 100 mM HEPES, pH 5.5, 20°C, 7 days, X-ray diffraction structure determination and analysis at 1.55 A resolution [Escherichia coli]

Liu, G.; Ou, H.; Wang, T.; Li, L.; Tan, H.; Zhou, X.; Rajakumar, K.; Deng, Z.; He, X. Cleavage of phosphorothioated DNA and methylated DNA by the type IV restriction endonuclease ScoMcrA (2010), PLoS Genet., 6, 1-13.
Organisms: Streptomyces coelicolor, Streptomyces coelicolor A(3)2
Natural substrates and products: a His-tagged derivative of ScoA3McrA cleaves S-modified DNA and also Dcm-methylated DNA in vitro near the respective modification sites. Sco4631 cleaves DNA at multiple possible sites on either side of the S-modification. Double-strand cleavage occurs 16-28 nucleotides away from the phosphorothioate links [Streptomyces coelicolor, Streptomyces coelicolor A(3)2]
Metals and ions: Co2+ (required for activity) [Streptomyces coelicolor]; Mn2+ (required for activity) [Streptomyces coelicolor]
Function: physiological function (in vitro endonuclease activity of the Escherichia coli McrA homologue that specifically cleaves S-modified DNA) [Streptomyces coelicolor]
Variants: H508A (catalytically inactive mutant) [Streptomyces coelicolor]
Cloning: gene sco4631, expression in Streptomyces lividans results in the loss of the genomic island that contains the dndA-E gene cluster, expression of N-terminally His6-tagged Sco4631 in Escherichia coli strain BL21(DE3) [Streptomyces coelicolor]

Xie, J.J.; Liu, X.P.; Han, Z.; Yuan, H.; Wang, Y.; Hou, J.L.; Liu, J.H. Chlamydophila pneumoniae endonuclease IV prefers to remove mismatched 3 ribonucleotides: implication in proofreading mismatched 3-terminal nucleotides in short-patch repair synthesis (2013), DNA Repair, 12, 140-147.
Organisms: Chlamydia pneumoniae
Substrates and products: double stranded DNA + H2O -> ? (the enzyme prefers to remove mismatched 3'-terminal nucleotides from 3'-recessed, nicked, and gapped double stranded DNA); the enzyme hydrolyzes the 3'-nucleotide in the following order: nick > 3'-blunt > 3'-recessed > single stranded DNA

Tsutakawa, S.E.; Shin, D.S.; Mol, C.D.; Izumi, T.; Arvai, A.S.; Mantha, A.K.; Szczesny, B.; Ivanov, I.N.; Hosfield, D.J.; Maiti, B.; Pique, M.E.; Frankel, K.A.; Hitomi, K.; Cunningham, R.P.; Mitra, S.; Tainer, J.A. Conserved structural chemistry for incision activity in structurally non-homologous apurinic/apyrimidinic endonuclease APE1 and endonuclease IV DNA repair enzymes (2013), J. Biol. Chem., 288, 8445-8455.
Organisms: Thermotoga maritima, Thermotoga maritima DSM 3109
Metals and ions: Mg2+ (contains Mg2+) [Thermotoga maritima]; Mn2+ (contains Mn2+, the enzyme with Mn2+ and Zn2+ is more active than with only Zn2+) [Thermotoga maritima]; Zn2+ (contains Zn2+) [Thermotoga maritima]
Crystal structure: hanging drop vapor diffusion method, using 100 mM Tris-HCl, pH 9.0, 4 mM dithiothreitol, 1.5% saturated MgSO4, 16% (w/v) ethylene glycol, 20% (w/v) polyethylene glycol monomethyl ether 2000 [Thermotoga maritima]
Cloning: expressed in Escherichia coli [Thermotoga maritima]

Puri, R.V.; Singh, N.; Gupta, R.K.; Tyagi, A.K. Endonuclease IV Is the major apurinic/apyrimidinic endonuclease in Mycobacterium tuberculosis and is important for protection against oxidative damage (2013), PLoS ONE, 8, e71535.
Organisms: Mycobacterium tuberculosis, Mycobacterium tuberculosis H37Rv
Substrates and products: 5'-end-labeled 19 nucleotide single-stranded DNA + H2O -> ? [Mycobacterium tuberculosis, Mycobacterium tuberculosis H37Rv]; 5'-end-labeled 29 nucleotide double-stranded DNA + H2O -> ? (92% cleavage after 30 min) [Mycobacterium tuberculosis, Mycobacterium tuberculosis H37Rv]; endonuclease activity of the enzyme is about 2fold higher for double-stranded DNA in comparison to single-stranded DNA [Mycobacterium tuberculosis, Mycobacterium tuberculosis H37Rv]; the enzyme also shows 3'->5' exonuclease activity [Mycobacterium tuberculosis, Mycobacterium tuberculosis H37Rv]
Metals and ions: Ca2+ (stimulates activity) [Mycobacterium tuberculosis]; Mg2+ (maximally stimulated in the presence of Mg2+) [Mycobacterium tuberculosis]; Mn2+ (slight stimulation) [Mycobacterium tuberculosis]; not stimulated by Zn2+, Co2+ [Mycobacterium tuberculosis]; the enzyme shows metal ion independent 3'->5' exonuclease activity [Mycobacterium tuberculosis]
Inhibitors (-): dithiothreitol (complete inhibition at 50 mM) [Mycobacterium tuberculosis]; EDTA (complete inhibition at 50 mM) [Mycobacterium tuberculosis]; the enzyme is tolerant to EDTA up to 2 mM [Mycobacterium tuberculosis]
KM: 0.00000691 mM for 5'-end-labeled 29 nucleotide double-stranded DNA (at pH 8.0 and 37°C) [Mycobacterium tuberculosis]
kcat: 0.0193 s-1 for 5'-end-labeled 29 nucleotide double-stranded DNA (at pH 8.0 and 37°C) [Mycobacterium tuberculosis]
kcat/KM: 2790 mM-1 s-1 for 5'-end-labeled 29 nucleotide double-stranded DNA (at pH 8.0 and 37°C) [Mycobacterium tuberculosis]
Function: physiological function (the enzyme plays a crucial role in defense against oxidative stress) [Mycobacterium tuberculosis]
Subunits: x * 26800, SDS-PAGE [Mycobacterium tuberculosis]
Molecular weight: 26800 Da (x * 26800, SDS-PAGE) [Mycobacterium tuberculosis]
Cloning: expressed in Escherichia coli BL21(lambdaDE3) cells [Mycobacterium tuberculosis]
Purification: Streptactin column chromatography, Resource Q column chromatography, and Superdex 200 gel filtration [Mycobacterium tuberculosis]

Haas, B.; Sandigursky, M.; Tainer, J.; Franklin, W.; Cunningham, R. Purification and characterization of Thermotoga maritima endonuclease IV, a thermostable apurinic/apyrimidinic endonuclease and 3-repair diesterase (1999), J. Bacteriol., 181, 2834-2839 .
Organisms: Thermotoga maritima, Thermotoga maritima DSM 3109
Substrates and products: plasmid containing AP sites + H2O -> ? (the enzyme has apurinic/apyrimidinic endonuclease activity, 3'-phosphatase activity, and 3'-repair diesterase activity for phosphoglycolates and trans-4-hydroxy-2-pentenal-5-phosphates) [Thermotoga maritima, Thermotoga maritima DSM 3109]
Function: metabolism (the presence of this enzyme, which is part of the DNA base excision repair pathway, suggests that thermophiles use a mechanism similar to that used by mesophiles to deal with the large number of abasic sites that arise in their chromosomes due to the increased rates of DNA damage at elevated temperatures) [Thermotoga maritima]
Subunits: x * 32400, calculated from sequence [Thermotoga maritima]
Molecular weight: 32400 Da (calculated from sequence) [Thermotoga maritima]
Thermal stability: 88 °C (denatures above) [Thermotoga maritima]
Cloning: expression in Escherichia coli [Thermotoga maritima]
Purification: the gene is expressed under the direction of an IPTG-inducible T7 promoter, and the Thermotoga maritima endonuclease IV is purified as a His-tagged protein [Thermotoga maritima]

Kong, X.J.; Wu, S.; Cen, Y.; Chen, T.T.; Yu, R.Q.; Chu, X. Endonuclease IV cleaves apurinic/apyrimidinic sites in single-stranded DNA and its application for biosensing (2016), Analyst, 141, 4373-4380 .
Organisms: Homo sapiens
Substrates and products: double-stranded DNA + H2O -> ? (Endo IV has considerably high cleaving activity to apurinic/apyrimidinic sites in ssDNA compared with that in double-stranded DNA); single-stranded DNA + H2O -> ? (the enzyme cleaves apurinic/apyrimidinic sites in single-stranded DNA. DNA probe containing a tetrahydrofuranyl abasic site to mimic the natural apurinic/apyrimidinic site)
Source tissue: HeLa cell
Temperature optimum: 45 °C
Application: analysis (application for biosensing)

Zhang, W.; Xu, Y.; Yan, M.; Li, S.; Wang, H.; Yang, H.; Zhou, W.; Rao, Z. Crystal structure of the apurinic/apyrimidinic endonuclease IV from Mycobacterium tuberculosis (2018), Biochem. Biophys. Res. Commun., 498, 111-118 .
Organisms: Mycobacterium tuberculosis, Mycobacterium tuberculosis H37Rv
Metals and ions: Zn2+ (three zinc ions are identified at the active site) [Mycobacterium tuberculosis]
Crystal structure: sitting-drop vapor-diffusion method at 18°C, the structure of the recombinant endonuclease IV is determined at 1.18 A resolution [Mycobacterium tuberculosis]
Application: pharmacology (this enzyme is absent from mammalian cells, making it an attractive target for anti-tuberculosis drug development) [Mycobacterium tuberculosis]

Abeldenov, S.; Talhaoui, I.; Zharkov, D.O.; Ishchenko, A.A.; Ramanculov, E.; Saparbaev, M.; Khassenov, B. Characterization of DNA substrate specificities of apurinic/apyrimidinic endonucleases from Mycobacterium tuberculosis (2015), DNA Repair, 33, 1-16 .
Organisms: Mycobacterium tuberculosis, Mycobacterium tuberculosis H37Rv
Substrates and products: double stranded DNA + H2O -> ? (the enzyme cleaves with good efficiency a DNA duplex containing the abasic site analogue tetrahydrofuran. The enzyme contains apurinic/apyrimidinic endonuclease activity and 3'-5' exonuclease activity) [Mycobacterium tuberculosis, Mycobacterium tuberculosis H37Rv]
Metals and ions: Ca2+ (the enzyme requires the presence of Mg2+ and, to lesser extent, Ca2+ and Mn2+ for the DNA repair activity) [Mycobacterium tuberculosis]; Co2+ (the enzyme exhibits a non-linear dependence in the presence of Co2+. The AP site cleavage activity increases from 0.1 to 0.5 mM and then rapidly decreases from 0.5 to 10 mM CoCl2) [Mycobacterium tuberculosis]; KCl (the enzyme requires a low ionic strength) [Mycobacterium tuberculosis]; KCl (the enzyme requires high ionic strength, 200 mM KCl) [Mycobacterium tuberculosis]; Mg2+ (the enzyme requires the presence of Mg2+ and, to lesser extent, Ca2+ and Mn2+ for the DNA repair activity) [Mycobacterium tuberculosis]; Mg2+ (the enzyme requires the presence of Mg2+ and, to lesser extent, Ca2+ and Mn2+ for the DNA repair activity. Under pH 7.6 optimal cation concentrations for MtbXthA-catalyzed activities are 2 mM MgCl2 and/or 0.5 mM MnCl2) [Mycobacterium tuberculosis]; Mn2+ (the enzyme requires the presence of Mg2+ and, to lesser extent, Ca2+ and Mn2+ for the DNA repair activity. Depending on pH, the enzyme requires different concentrations of divalent cations: 0.5 mM MnCl2 at pH 7.6 and 10 mM at pH 6.5. It exhibits a non-linear dependence in the presence of Mn2+. The AP site cleavage activity increases from 0.1 to 0.5 mM and then rapidly decreases from 0.5 to 10 mM MnCl2. 10 mM MnCl2 is optimal) [Mycobacterium tuberculosis]; Mn2+ (the enzyme requires the presence of Mg2+ and, to lesser extent, Ca2+ and Mn2+ for the DNA repair activity. Depending on pH, the enzyme requires different concentrations of divalent cations: 0.5 mM MnCl2 at pH 7.6 and 10 mM at pH 6.5. Under pH 7.6 optimal cation concentrations for MtbXthA-catalyzed activities are 2 mM MgCl2 and/or 0.5 mM MnCl2) [Mycobacterium tuberculosis]; the presence of Zn2+, Fe2+ and Ni2+ does not significantly stimulate AP endonuclease activity [Mycobacterium tuberculosis]
KM: comparison of kinetic parameters of AP endonucleases from Escherichia coli and Mycobacterium tuberculosis [Mycobacterium tuberculosis]
kcat: comparison of kinetic parameters of AP endonucleases from Escherichia coli and Mycobacterium tuberculosis [Mycobacterium tuberculosis]
kcat/KM: comparison of kinetic parameters of AP endonucleases from Escherichia coli and Mycobacterium tuberculosis [Mycobacterium tuberculosis]
Function: physiological function (key enzyme involved in the repair of abasic sites and DNA strand breaks) [Mycobacterium tuberculosis]
Molecular weight: 30400 Da (calculated from sequence) [Mycobacterium tuberculosis]; 33600 Da (calculated from sequence) [Mycobacterium tuberculosis]
pH optimum: 6 [Mycobacterium tuberculosis]; 6.5 [Mycobacterium tuberculosis]
pH range: 5.5-8.5 (pH 5.5: about 20% of maximal activity, pH 8.5: about 40% of maximal activity) [Mycobacterium tuberculosis]; 5.5-6.5 (pH 5.5: about 25% of maximal activity, pH 6.5: about 25% of maximal activity) [Mycobacterium tuberculosis]
Temperature optimum: 37 °C [Mycobacterium tuberculosis]; 60 °C [Mycobacterium tuberculosis]
Temperature range: 30-42 °C (25°C: about 35% of maximal activity, 30°C: about 90% of maximal activity, 42°C: about 55% of maximal activity) [Mycobacterium tuberculosis]

Enzyme: EC 3.1.21.2: deoxyribonuclease IV.
Class: Hydrolases > Acting on ester bonds > Endodeoxyribonucleases producing 5'-phosphomonoesters
Synonyms: More, DNA-adenine-transferase, endonuclease II, EC 3.1.4.30, endodeoxyribonuclease IV, E. coli endonuclease IV, T4 endonuclease IV, nuclease, endodeoxyribo-oder redoxyendonuclease, deoxriboendonuclease, Nfo, exonuclease III, EndoII, apurinic/apyrimidinic endonuclease, endonuclease IV, Endo IV, TthNfo, coliphage T4 endonuclease II, type IV methyl-dependent restriction endonuclease, ScoA3McrA, Sco4631, EndoIV, End, Rv0670, MtbXthA, MtbNfo, MtbEndo IV
Sadowski 1969, Protein: phage T4 infected [Escherichia coli]
Friedberg 1969, Protein: several strains
Friedberg 1969, Names used: endonuclease II
Carlson 2004, Protein: Escherichia coli phage, i.e. Coliphage T4
Carlson 2004, Names used: EndoII; endonuclease II
Souza 2006, Protein: nfo (P0A6C1)
Souza 2006, Names used: Endo IV; endonuclease IV
Hirano 2006, Names used: endonuclease IV
Hirano 2007, Names used: endonuclease IV
Ivanov 2007, Protein: nfo (P0A6C1)
Back 2006, Protein: nfo (Q72KH8)
Back 2006, Names used: endonuclease IV (endonuclease IV of Thermus thermophilus possesses a 3'-5' exonuclease activity similar to that of Escherichia coli exonuclease III); TthNfo
Hughes 2009, Protein: nfo (Q9WYJ7) (thermophilic bacterium) [Thermotoga maritima, Thermotoga maritima MSB8 / DSM 3109 / ATCC 43589]
Hughes 2009, Names used: endonuclease IV [Thermotoga maritima]
Motta 2010, Protein: wild type and nfo mutant; gene nfo [Escherichia coli]; gene nfo [Escherichia coli AB1157]
Motta 2010, Names used: endonuclease IV [Escherichia coli]; Nfo [Escherichia coli]
Andersson 2010, Protein: gene denA
Andersson 2010, Names used: coliphage T4 endonuclease II; EndoII; the enzyme belongs to the GIY-YIG family of endonucleases
Golan 2010, Protein: gene nfo [Escherichia coli, Escherichia coli AB1157]
Golan 2010, Names used: apurinic/apyrimidinic endonuclease [Escherichia coli]; endonuclease IV [Escherichia coli]; Nfo [Escherichia coli]
Liu 2010, Protein: gene sco4631 [Streptomyces coelicolor, Streptomyces coelicolor A(3)2]
Liu 2010, Names used: Sco4631 [Streptomyces coelicolor]; ScoA3McrA [Streptomyces coelicolor]; type IV methyl-dependent restriction endonuclease [Streptomyces coelicolor]
Xie 2013, Names used: EndoIV; endonuclease IV
Tsutakawa 2013, Protein: nfo (Q9WYJ7) [Thermotoga maritima, Thermotoga maritima DSM 3109]
Tsutakawa 2013, Names used: endonuclease IV [Thermotoga maritima]; Nfo [Thermotoga maritima]
Puri 2013, Protein: end (P9WQ13) [Mycobacterium tuberculosis, Mycobacterium tuberculosis H37Rv]
Puri 2013, Names used: End [Mycobacterium tuberculosis]; endonuclease IV [Mycobacterium tuberculosis]; Rv0670 [Mycobacterium tuberculosis]
Haas 1999, Protein: nfo (Q9WYJ7) [Thermotoga maritima, Thermotoga maritima DSM 3109]
Haas 1999, Names used: endonuclease IV [Thermotoga maritima]; Nfo [Thermotoga maritima]
Kong 2016, Names used: endonuclease IV
Zhang 2018, Protein: end (P9WQ13) [Mycobacterium tuberculosis, Mycobacterium tuberculosis H37Rv]
Zhang 2018, Names used: endonuclease IV [Mycobacterium tuberculosis]; MtbEndo IV [Mycobacterium tuberculosis]
Abeldenov 2015, Protein: xthA (P96273), end (P9WQ13) [Mycobacterium tuberculosis, Mycobacterium tuberculosis H37Rv]
Abeldenov 2015, Names used: endonuclease IV [Mycobacterium tuberculosis]; exonuclease III [Mycobacterium tuberculosis]; MtbNfo [Mycobacterium tuberculosis]; MtbXthA [Mycobacterium tuberculosis]